U 0521
organism not stated, Comparative Toxicogenomics Database, MeSH C006104

U 0521 results in decreased activity of protein:
- COMT (PMID 2960778)
